Target: IGSF1
Organism: Homo sapiens
Identifier: Q8N6C5
Protein name: Immunoglobulin superfamily member 1

Regulation collected from pathway and interaction resources:
- ACVR1 (Activin receptor type-1) acts on IGSF1 [HPRD, PhosphoPoint; PMID 11266516]
- ACVR1B (Activin receptor type-1B) acts on IGSF1 [HPRD, PhosphoPoint; PMID 11266516]
- ACVR2A (Activin receptor type-2A) acts on IGSF1 [HPRD, PhosphoPoint; PMID 11266516]
- ACVR2B (Activin receptor type-2B) acts on IGSF1 [HPRD, PhosphoPoint; PMID 11266516]
- Binding partners, no direction known: HECTD1 [HPRD, SPIKE; PMID 12421765, 17145710]; RANBP10 [HPRD, SPIKE; PMID 12421765, 17145710]

Intercellular roles and location: cell surface, ecm, extracellular, intracellular, ligand, plasma membrane transmembrane, receptor, secreted, transmembrane